Pyridoxal 5'-phosphate salvage in Bradyrhizobium diazoefficiens (strain JCM 10833 / BCRC 13528 / IAM 13628 / NBRC 14792 / USDA 110)

Class: Cofactor metabolism

Sub-pathway: pyridoxal 5'-phosphate from pyridoxamine 5'-phosphate
Step 1 of 1: Pyridoxine/pyridoxamine 5'-phosphate oxidase, gene pdxH (bll2624), UniProt Q89RY8, EC 1.4.3.5
  pyridoxamine 5'-phosphate + O2 + H2O = pyridoxal 5'-phosphate + H2O2 + NH4(+) [RHEA:15817]
  pyridoxine 5'-phosphate + O2 = pyridoxal 5'-phosphate + H2O2 [RHEA:15149]
  Cofactors: FMN
  Evidence for the pathway: by sequence model

Sub-pathway: pyridoxal 5'-phosphate from pyridoxine 5'-phosphate
Step 1 of 1: Pyridoxine/pyridoxamine 5'-phosphate oxidase, gene pdxH (bll2624), UniProt Q89RY8, EC 1.4.3.5
  pyridoxamine 5'-phosphate + O2 + H2O = pyridoxal 5'-phosphate + H2O2 + NH4(+) [RHEA:15817]
  pyridoxine 5'-phosphate + O2 = pyridoxal 5'-phosphate + H2O2 [RHEA:15149]
  Cofactors: FMN
  Function: Catalyzes the oxidation of either pyridoxine 5'-phosphate (PNP) or pyridoxamine 5'-phosphate (PMP) into pyridoxal 5'-phosphate (PLP).
  Evidence for the pathway: by sequence model
